Agonism, Retinoic acid receptor leads to Increase risk, microcephaly
Key event relationship 3144, AOP-Wiki
Upstream event: Agonism, Retinoic acid receptor
Downstream event: Increase risk, microcephaly

Part of:
- Retinoic acid receptor agonism during neurodevelopment leading to microcephaly (AOP 523)